1,3,5,8-tetrahydroxy-2-methoxyanthraquinone (cpd25758) in ModelSEED biochemistry

formula C15H10O7, charge 0, mass 302.0; SMILES COc1c(O)cc2c(O)c3c(c(O)c2c1O)C(=O)C=CC3=O; InChIKey YUBADUHXGNZGOB-UHFFFAOYSA-N

Synonyms: robustaquinone F

MetaCyc CPD-9620

Formed in:
- 1,3,8-trihydroxy-2-methoxyanthraquinone => 1,3,5,8-tetrahydroxy-2-methoxyanthraquinone (rxn28428)
- 1,5,7-trihydroxy-6,8-dimethoxyanthraquinone => 1,3,5,8-tetrahydroxy-2-methoxyanthraquinone (rxn28429)